Reaction: H2O + CDPglucose <-> CMP + D-Glucose 1-phosphate (SABIO-RK)

Hordeum vulgare: nucleoside-triphosphate diphosphatase (EC 3.6.1.9), sagppase (Q9AVV7). Source: Two isoforms of a nucleotide-sugar pyrophosphatase/phosphodiesterase from barley leaves (Hordeum vulgare L.) are distinct oligomers of HvGLP1, a germin-like protein (PMID 11172808).
  - CDPglucose + H2O => D-Glucose 1-phosphate + CMP; tissue leaf; pH 6, 37 °C; Km(CDPglucose) 0.0014 M